OptFlux repository model iMF721: Starch and sucrose metabolism
Organism: an organism that the file does not name
2 reactions and 3 genes.
The model file names no subsystems; reactions are grouped by the subsystem or pathway that their identifiers have in BiGG, VMH, KEGG or MetaCyc, so a group may be only a fragment of its pathway.

1. Amylomaltase (maltotriose), EC 2.4.1.25, 2.4.1.8, 3.2.1.20
   Amylotriose + H2O => D-Glucose + Maltose  (cytosol)
   Genes: GapFill

2. alpha-D-Glucoside glucohydrolase, EC 3.2.1.20
   H2O + Maltose <=> 2 D-Glucose  (cytosol)
   Genes: (PSHAa1351) or (PSHAa2848)